Alteplase Action Pathway (SMP0126634, PW128236)

Organism: Homo sapiens
Category: Drug Action

Summary:
Alteplase is a recombinant plasminogen activator present in human tissue, also known as Activase, Cathflo and Cathflo Activase used to treat emergencies such as myocardial infarction, ischemic stroke and pulmonary emboli. It is administered intravenously and goes to act on plasminogen which acts on fibrin clots to degrade them into fibrin degradation products known as fibrinolysis. Alteplase binds to fibrin and cleaves an arginine-valine bond of plasminogen converting it into its active form and acting on the fibrin matrix. It is metabolized by the liver through receptor-mediated endocytosis. Due to its nature of anticoagulant and antiplatelet activity herbs and supplements with similar activity should be avoided such as garlic, ginger, bilberry, danshen, piracetam and ginkgo biloba.

Proteins:
Coagulation factor VII (F7, P08709); Tissue factor (F3, P13726); Coagulation factor IX (F9, P00740); Prothrombin (F2, P00734); Coagulation factor VIII (F8, P00451); Coagulation factor V (F5, P12259); Coagulation factor X (F10, P00742); Plasminogen (PLG, P00747)

Compounds and other labels in the diagram:
Calcium

References:
PMID 22248305, PMID 2508258, PMID 22950491, PMID 6688357, PMID 2990550, PMID 14702039, PMID 2318848, PMID 3030813, PMID 14574404, PMID 6959130, PMID 6687940